Drug: Phytate sodium (USAN)
KEGG drug D05470
Also called: Rencal (TN)

## Properties
* Formula: C6H6O24P6. 9Na. 3H
* Exact mass: 857.6989
* Mol weight: 857.87

## Efficacy
* Chelating agent (calcium)

## Classification
* Risk category of Japanese OTC drugs > Third-class OTC drugs > Inorganic and organic chemicals > Phytin

## Cross-references
* CAS: 7205-52-9
* PubChem: 47207139
* LigandBox: D05470
